KLK3 (Homo sapiens): relations recorded in Comparative Toxicogenomics Database
Pathway Commons computed the links between genes from records about chemicals. Many just mean that two genes share a chemical or a treatment in the cited papers.

KLK3 has its expression controlled by AMH [PMID 16740653]; AR [PMID 9211894, 10344732, 10364196, 10428808, 10611280, 10625666 and 78 more]; EGF; EPHB4; ESR2 [PMID 17131305]; GATA2; IL6; KDM1A [PMID 16079795, 29581250]; NFE2L2 [PMID 23023193]; PHB1 [PMID 18487222]; PTEN [PMID 18819937]; RAP2A; SENP1 [PMID 25014244]; SOD2; SP1; TOP2B [PMID 20601956]; UXT [PMID 19318562].
KLK3 has its state changed by ABCC1 [PMID 12018890, 19131511, 23052202]; ADIPOQ [PMID 15950459, 19081562]; AKR1C3 [PMID 9231780, 15950459, 16648561, 16951154, 18487222, 19010312 and 6 more]; AQP9 [PMID 15336539, 16968895, 19100828, 19131511, 23563754, 25953102]; AR [PMID 15308689, 18487222]; BMP15 [PMID 15950459, 22366471]; BMP2 [PMID 15950459, 23313114]; CA1 [PMID 17253189, 23720494]; CD247 [PMID 9231780, 24792400]; CD28 [PMID 9231780, 24792400]; CD3D [PMID 9231780, 24792400]; CD3E [PMID 9231780, 24792400]; CD3G [PMID 9231780, 24792400]; CGA [PMID 15950459, 19501113, 20378682, 22451503]; CGB3 [PMID 8263139, 9231780, 15950459, 16648561, 16951154, 18191855 and 11 more]; CGB5 [PMID 8263139, 9231780, 15950459, 16648561, 16951154, 18191855 and 11 more]; CGB8 [PMID 8263139, 9231780, 15950459, 16648561, 16951154, 18191855 and 11 more]; COMT [PMID 15288375, 15950459]; CSF3 [PMID 19131511, 22940758]; CYP19A1 [PMID 9435150, 15950459, 16024248, 16030167, 16054388, 16569475 and 4 more]; CYP1A1 [PMID 15950459, 31374317]; CYP27B1 [PMID 9231780, 16494812, 21542014, 26704532]; CYP2B6 [PMID 25682698, 27839851]; CYP2C19 [PMID 9714305, 15950459]; EGF [PMID 1502195, 17253189].
KLK3 has its state changed by ESR1 [PMID 15950459, 16061840]; ESRRA [PMID 15950459, 20351196]; FGF23 [PMID 9231780, 15264182, 15917335, 16020653]; FGF8 [PMID 15950459]; FGF9 [PMID 15950459, 22798350]; FSHB [PMID 8263139, 9231780, 15950459, 16648561, 16951154, 17028438 and 21 more]; GC [PMID 6894152, 9231780]; GDF9 [PMID 15950459, 22366471]; HSD17B1 [PMID 15950459, 16054388, 18855374]; HSD17B12 [PMID 15950459, 16166196, 17280614, 17641292]; HSD17B2 [PMID 15950459, 16054388]; HSD17B4 [PMID 15950459, 16054388]; HSD17B7 [PMID 15950459, 16054388]; HSPA1B [PMID 16513158, 17253189]; IFNA1 [PMID 16005709, 17253189]; IFNA13 [PMID 16005709, 17253189]; IFNG [PMID 17253189, 19306086]; IGF1 [PMID 15950459, 17656051, 19081562, 21239528, 21315524, 22798350 and 2 more]; IGF2 [PMID 15950459, 24055520]; IL1A [PMID 1502195, 9278552, 17253189]; IL1B [PMID 1502195, 17253189]; IL6 [PMID 16513158, 17253189, 20471814, 21333594]; LEP [PMID 10965932, 17253189]; LHB [PMID 8263139, 9231780, 15950459, 16648561, 16951154, 18487222 and 7 more]; MCOLN1 [PMID 17253189, 20864526].
KLK3 has its state changed by MIR182 [PMID 17253189, 22045813]; MIR183 [PMID 17253189, 22045813]; MIR96 [PMID 17253189, 22045813]; MUC1 [PMID 19920389, 30041514]; NAMPT [PMID 15950459, 23315983]; NBDY [PMID 17253189, 23720494]; NGB [PMID 17253189, 19154338]; PHB1 [PMID 18487222]; PPCDC [PMID 17253189, 23720494]; PRL [PMID 2943108, 9231780, 12650681, 15950459, 16648561, 16951154 and 6 more]; PSEN1 [PMID 17253189, 21239495]; PTEN [PMID 18819937]; PTH [PMID 9231780, 15891005]; SLC11A2 [PMID 17253189, 19306086]; SLC2A1 [PMID 17064664, 19131511]; SLC30A1 [PMID 17253189, 18615482]; SLC30A2 [PMID 17065149, 17126599, 17253189, 17349999, 19494234, 19496757]; SLC30A3 [PMID 17253189, 17349999]; SLC30A5 [PMID 17234632, 17253189]; SLC30A8 [PMID 16984975, 17253189]; SLC39A1 [PMID 11301334, 12888280, 14525987, 15322118, 17126599, 17253189 and 1 more]; SLC39A4 [PMID 12801924, 14709598, 15322118, 17126599, 17202136, 17253189]; SLC39A6 [PMID 12839489, 17126599, 17253189, 18272141]; SLC39A8 [PMID 17253189, 18390834]; SULT1E1 [PMID 15950459].
KLK3 has its state changed by TGFB1 [PMID 15950459, 18635743]; TNF [PMID 7532385, 15950459, 16030167, 16513158, 17253189, 19306086]; TRPM7 [PMID 17253189, 30770447]; TRPV5 [PMID 17253189, 23968883]; TRPV6 [PMID 17253189, 21146870].
KLK3 is affected by (20S)-ginsenoside Rg3 [PMID 22101440]; 10H-phenothiazine [PMID 17606915]; 17alpha-ethynylestradiol [PMID 10687981]; 17beta-estradiol [PMID 10687981, 12391264, 15950459, 15994348, 17131305, 17404077 and 4 more]; 17beta-hydroxy-17-methylestra-4,9,11-trien-3-one [PMID 12711008, 15336702, 15950459, 16603237, 16740653, 16751804 and 16 more]; 17beta-hydroxy-5alpha-androstan-3-one [PMID 9211894, 9231780, 10344732, 10364196, 10428808, 10611280 and 105 more]; 2,2':5',2''-terthiophene [PMID 35691152]; 2,4-Dihydroxybenzophenone [PMID 33684284]; 2-(2-amino-3-methoxyphenyl)chromen-4-one [PMID 11410519, 16472761, 17131305]; 3,3'-diindolylmethane [PMID 22495798]; 5-aza-2'-deoxycytidine [PMID 18092350, 18174752]; 5-azacytidine [PMID 18324645]; Arsenic [PMID 32525701]; Arsenic Trioxide [PMID 19131511]; Benzo[k]fluoranthene [PMID 12799773]; CGP 52608 [PMID 28238834]; Cyclopamine [PMID 26710974]; DDE [PMID 25682698]; DDT [PMID 25682698]; Decursin [PMID 17723170]; Docetaxel [PMID 19920389, 20807808]; Galiellalactone [PMID 30254184]; Goserelin [PMID 16753443, 24323034]; Isobavachin [PMID 37019376]; LY294002 [PMID 16472761].
KLK3 is affected by M1 [PMID 35595151]; M2 [PMID 35595151]; N-acetyl-L-cysteine [PMID 18829485]; Norgestrel [PMID 11580929]; Obacunone [PMID 25592883]; Resveratrol [PMID 10606230, 10769659, 12569576, 15767336, 18586690, 20729295 and 4 more]; Riluzole [PMID 30280407]; SB-202190 [PMID 11410519]; Salinomycin [PMID 22215106]; Selenium [PMID 14729601]; Zinc deficiency [PMID 17253189]; aflatoxin B1 [PMID 27153756]; alpha-naphthoflavone [PMID 12799773]; alsterpaullone [PMID 21111724]; amosite asbestos [PMID 32062310]; androgen [PMID 17918750, 26710974]; androst-4-ene-3,17-dione [PMID 15336702, 18066052]; arsenite(3-) [PMID 31646340]; beclomethasone [PMID 9815800]; benomyl [PMID 25324206]; benzo[a]pyrene [PMID 12799773, 22316170]; beta-hexachlorocyclohexane [PMID 33207735]; bicalutamide [PMID 11059779, 11410519, 15336702, 15638997, 15994225, 16637073 and 19 more]; bis(2-ethylhexyl) phthalate [PMID 25369342]; bisphenol A [PMID 18007998, 20363314].
KLK3 is affected by butyric acid [PMID 23524101]; cadmium atom [PMID 23369406, 31646340]; cadmium dichloride [PMID 25014244]; calcitriol [PMID 9231780, 21592394]; capsaicin [PMID 16540674]; carboplatin [PMID 16442593]; chrysene [PMID 12799773]; clorgyline [PMID 19691856]; colforsin daropate hydrochloride [PMID 16751804]; cortisol [PMID 11956172]; curcumin [PMID 12497104, 18676361, 18719366, 21134073, 22258452]; cyproterone acetate [PMID 10687981, 15308689, 15336702]; daidzein [PMID 16865672]; dehydroepiandrosterone [PMID 17503469]; dextran sulfate [PMID 17253189]; dibutyl phthalate [PMID 20363314]; diethylstilbestrol [PMID 15846301]; difenoconazole [PMID 12711008]; dipotassium bis[mu-tartrato(4-)]diantimonate(2-) trihydrate [PMID 29462692]; disodium selenite [PMID 16928829, 17346688, 18760546]; dutasteride [PMID 17636412, 20564326, 24323034]; ellagic acid [PMID 12002526]; enzalutamide [PMID 19359544, 23704919, 25970160, 32184358, 32805266, 33932781 and 1 more]; equol [PMID 16865672]; etoposide [PMID 20601956].
KLK3 is affected by fentin acetate [PMID 12711008]; finasteride [PMID 11118046]; fisetin [PMID 18922931]; fludrocortisone [PMID 11956172]; flutamide [PMID 11118046, 21128595, 25454221, 31586605]; folic acid [PMID 21867686]; fulvestrant [PMID 15955889, 17131305, 17503469, 31646340]; ganoderol B [PMID 17499997]; genistein [PMID 12391264, 15378649, 16865672, 22495798]; glufosinate [PMID 20363314]; hydroxyflutamide [PMID 20363314, 25454221, 29556062, 35595151]; indirubin-3'-monoxime [PMID 21111724]; isoflavones [PMID 17374662]; kenpaullone [PMID 21111724]; ketoconazole [PMID 24323034]; linuron [PMID 20363314, 33932781]; methylselenol [PMID 15141018]; methyltestosterone [PMID 20363314]; mibolerone [PMID 10606230, 15141018, 17723170, 25846647]; mifepristone [PMID 15308689]; mono(2-ethylhexyl) phthalate [PMID 26710974]; nevirapine [PMID 19152342]; niclosamide [PMID 24740322, 25970160, 28500234]; nirogacestat [PMID 30940724]; nocodazole [PMID 20807808].
KLK3 is affected by paclitaxel [PMID 16442593, 20807808]; palbociclib [PMID 23708653]; prochloraz [PMID 25324206]; procymidone [PMID 33932781]; pyrrolidine dithiocarbamate [PMID 16139439]; quercetin [PMID 11238180, 12391264, 15661808, 25380086]; selenomethionine [PMID 17205524]; sirolimus [PMID 18776922]; sirtinol [PMID 22495798]; sulforaphane [PMID 19805354]; sulindac sulfide [PMID 14581372]; sulindac sulfone [PMID 11490238, 14581372]; testosterone [PMID 9211894, 10344732, 10364196, 10428808, 10611280, 10930412 and 69 more]; tetramethrin [PMID 12711008]; thalidomide [PMID 12644816]; thapsigargin [PMID 30280407]; tocopherol [PMID 12032296, 16302272]; trichostatin A [PMID 18092350, 19805354, 22258452]; troglitazone [PMID 17409431, 25669987]; tyrphostin AG 1478 [PMID 16472761]; valproic acid [PMID 28853863, 29201983]; vinclozolin [PMID 20363314, 25324206, 35595151]; vorinostat [PMID 17218635].
KLK3 is in a complex with AR; CREBBP; EP300; FOXA1; GATA2; KDM3A; MAK; NCOA1; NCOA2; NCOR1; NCOR2; PA2G4; PHB1; RORA; SEMG2; SMARCA2; SMARCA4; UXT.